MNXR154181: L-Arabinitol 4-Dehydrogenase

Reaction: D-arabinitol + NAD(+) = NADH + L-xylulose + H(+)
Mass and charge balanced.
Compounds:
- D-arabinitol (MNXM1018; chebi:18333), C5H12O5, charge 0, SMILES OC[C@@H](O)C(O)[C@H](O)CO
- NAD(+) (MNXM8; chebi:57540), C21H26N7O14P2, charge -1, SMILES NC(=O)C1=CC=C[N+]([C@@H]2O[C@H](COP(=O)([O-])OP(=O)([O-])OC[C@H]3O[C@@H](N4C=NC5=C4N=CN=C5N)[C@H](O)[C@@H]3O)[C@@H](O)[C@H]2O)=C1
- NADH (MNXM10; chebi:57945), C21H27N7O14P2, charge -2, SMILES NC(=O)C1=CN([C@@H]2O[C@H](COP(=O)([O-])OP(=O)([O-])OC[C@H]3O[C@@H](N4C=NC5=C4N=CN=C5N)[C@H](O)[C@@H]3O)[C@@H](O)[C@H]2O)C=CC1
- L-xylulose (MNXM1371095; chebi:17399), C5H10O5, charge 0, SMILES O=C(CO)[C@H](O)[C@@H](O)CO
- H(+) (MNXM1; mnx:PROTON), H, charge 1, SMILES [H+]

The same reaction in each source database:
- BiGG ABTD1 (L-Arabinitol 4-Dehydrogenase): H+ + Nicotinamide adenine dinucleotide - reduced + L-Xylulose = Nicotinamide adenine dinucleotide + D-Arabitol
- VMH ABTD1: Nicotinamide adenine dinucleotide + D-Arabitol => h + Nicotinamide adenine dinucleotide - reduced + L-xylulose
